Pathway: L-valine biosynthesis
Organism: Mycobacterium bovis (strain BCG / Pasteur 1173P2)

Class: Amino-acid biosynthesis

Sub-pathway: L-valine from pyruvate
Step 2 of 4: Ketol-acid reductoisomerase (NADP(+)), gene ilvC (BCG_3023c), UniProt A1KMZ6, EC 1.1.1.86
  (2R)-2,3-dihydroxy-3-methylbutanoate + NADP(+) = (2S)-2-acetolactate + NADPH + H(+) [RHEA:22068]
  (2R,3R)-2,3-dihydroxy-3-methylpentanoate + NADP(+) = (S)-2-ethyl-2-hydroxy-3-oxobutanoate + NADPH + H(+) [RHEA:13493]
  Cofactors: Mg(2+)
  Function: Involved in the biosynthesis of branched-chain amino acids (BCAA). Catalyzes an alkyl-migration followed by a ketol-acid reduction of (S)-2-acetolactate (S2AL) to yield (R)-2,3-dihydroxy-isovalerate. In the isomerase reaction, S2AL is rearranged via a Mg-dependent methyl migration to produce 3-hydroxy-3-methyl-2-ketobutyrate (HMKB). In the reductase reaction, this 2-ketoacid undergoes a metal-dependent reduction by NADPH to yield (R)-2,3-dihydroxy-isovalerate.
  Evidence for the pathway: by sequence model
